indometacin
Type: chemical
Organism: Homo sapiens
Identifier: CHEBI:49662

Targets:
indometacin (chemical) down-regulates the activity of PTGS1 by chemical inhibition. PMID 9057869
indometacin (chemical) down-regulates the activity of PTGS2 by chemical inhibition. PMID 15770365, PMID 9057869